mel-14 (WB:WBGene00003199)
GO-CAM causal activity model. Organism: Caenorhabditis elegans.

Annotated activities:
- WBGene00003199 acts causally upstream of or within embryo development ending in birth or egg hatching [PMID 3224814]